Organism: Pseudomonas aeruginosa PAO1
Location: Cytoplasmic Membrane

Protein: conserved hypothetical protein (PA4383); also called crcB